Cellular processes common to all nine cancer stem cell- (CSC-) associated genes
Cancer Stem Cell Signaling during Repopulation in Head and Neck Cancer. George D. Wilson, et al. Stem Cells Int. 2016;2016:1894782. PMC4736761, F3

Cellular processes common to all nine cancer stem cell- (CSC-) associated genes. Pathway Studio was used to identify known relationships and cellular processes that are common between the CSC-associated genes. The ⨁ symbol on the arrow represents positive regulation of the process whilst a – through the arrow represents negative regulation.

Automatic matches of the figure's words to Homo sapiens gene names (unchecked): NOTCH1, PROM1, EGFR, NANOG, BMI1, CD44, SOX2
